Organism: Homo sapiens

Regulation collected from pathway and interaction resources:
- CDK5 (Cyclin-dependent kinase 5) inhibits [this gene product] [BioGRID, HINT, Lit-BM-17, PhosphoSite, REACH, SIGNOR, Sparser, iPTMnet; PMID 22584573, 23178929, 31319193, 22078880, 21892191, 26740599, 20651683, 22028710, 22244751, 22284354, 22405074, 22802908, 22863012, 23102228, 23371897, 24454336, 24692390, 25143786, 25154720, 25409143, 25827822, 26046436, 26183621, 26706782, 27974179, 28128331, 28243251, 28342850, 28540446, 28701880, 28811832, 29160030, 29311579, 29541908, 30012954, 30027469, 30123887, 30745182, 31578185, 31581474, 31910742, 32024237, 32054125, 32683515, 32973516, 33329381, 33716977, 34107382]
- RXRA (Retinoic acid receptor RXR-alpha) activates [this gene product] [BioGRID, Cui2007, DIP, HINT, HPRD, IntAct, KEGG, Lit-BM-17, SIGNOR, SPIKE, SignaLink3, Wang; PMID 10854698, 10882139, 12591919, 12763030, 17579352, 17980149, 19043829, 21833030, 23275339, 26260846, 31547433, 7838715, 9065481, 9568716, 19047629, 21478865, 11698662, 11877444, 14587029, 15056000, 15888456, 17312272, 19147680, 19464171, 22363753, 23711995, 30595551, 30651555, 34081964, 9121466, 12966085, 16504037, 20211142, 18217139, 22205725, 25609649, 11237216, 16713569, 10935544, 23331499]
- NCOR2 (Nuclear receptor corepressor 2) inhibits [this gene product] [BioGRID, HINT, HPRD, Lit-BM-17, SPIKE, Wang; PMID 20364085, 16219912, 17312272, 17704298, 19147680, 23178929, 30595551, 32075969, 36270630, 36542958, 37146157, 15604093, 23703729, 15175761, 9121466]
- NCOR1 (Nuclear receptor corepressor 1) inhibits [this gene product] [HINT, HPRD, Lit-BM-17, SPIKE, Wang; PMID 10339548, 11877444, 11903058, 16127449, 17468099, 22078880, 32075969, 36179791, 15604093, 21775429, 23703729, 15175761, 9121466]
- MAPK1 (Mitogen-activated protein kinase 1) inhibits [this gene product] [HPRD, HPRD-phos, NetworKIN, PhosphoNetworks, PhosphoPoint, PhosphoSite, SIGNOR, Sparser, iPTMnet, phosphoELM; PMID 9030579, 17570479, 11733495, 15507114, 17998334, 25409419, 26670611, 9099735, 19243475, 18596912]
- NCOA2 (Nuclear receptor coactivator 2) activates [this gene product] [Cui2007, HINT, HPRD, Lit-BM-17, SIGNOR, SPIKE, SignaLink3, Wang; PMID 10944516, 11500849, 15026545, 17513608, 19043829, 18584035, 9238002, 18988627, 21071413, 23331499]
- RXRB (Retinoic acid receptor RXR-beta) activates [this gene product] [HPRD, InnateDB, IntAct, Lit-BM-17, SIGNOR, SignaLink3, Wang; PMID 15604093, 20211142, 22205725, 25609649, 10882139, 11237216, 18988627, 23331499]
- HDAC3 (Histone deacetylase 3) inhibits [this gene product] [HINT, HPRD, InnateDB, SPIKE, Wang; PMID 12479814, 12943985, 17015477, 18619497, 24982244, 16189514]
- CTNNB1 (Catenin beta-1) inhibits [this gene product] [BioGRID, InnateDB, SIGNOR; PMID 19495794, 25168821, 25721714, 16847334]
- RXRG (Retinoic acid receptor RXR-gamma) activates [this gene product] [HPRD, SPIKE, SignaLink3, Wang; PMID 12615696, 16189514, 15130092, 23331499]
- SRC (Proto-oncogene tyrosine-protein kinase Src) activates [this gene product] [REACH, SignaLink3, Sparser; PMID 26385316, 30323259, 10322133, 23331499]
- UBE2I (SUMO-conjugating enzyme UBC9) inhibits [this gene product] [HINT, Lit-BM-17, SPIKE; PMID 15229330, 19692572, 26192107, 15507114]
- ABL1 (Tyrosine-protein kinase ABL1) activates [this gene product] [PhosphoSite, REACH, SIGNOR, Sparser; PMID 25368164, 26385316, 30323259]
- E2F1 (Transcription factor E2F1) activates [this gene product] [ACSN, SPIKE; PMID 12110166, 15711575, 18319725]
- E2F4 (Transcription factor E2F4) inhibits [this gene product] [ACSN, SPIKE; PMID 12110166, 15711575, 18319725]
- FOXO1 (Forkhead box protein O1) inhibits [this gene product] [HPRD, SPIKE; PMID 12966085, 16670091, 17317207]
- NEDD4 (E3 ubiquitin-protein ligase NEDD4) activates [this gene product] [BioGRID, HINT, SIGNOR; PMID 30573683, 23549616, 27917940]
- NR2F2 (COUP transcription factor 2) inhibits (majority of sources) or activates [this gene product] [SPIKE, SignaLink3; PMID 20592862, 10098492, 23331499]
- BRD8 (Bromodomain-containing protein 8) activates [this gene product] [HPRD, SPIKE, Wang; PMID 10517671, 16189514]
- E2F3 (Transcription factor E2F3) activates [this gene product] [ACSN, SPIKE; PMID 12110166, 18319725]
- ESR1 (Estrogen receptor) activates [this gene product] [SignaLink3; PMID 16144913, 23331499]
- MAPK3 (Mitogen-activated protein kinase 3) inhibits [this gene product] [SIGNOR, iPTMnet; PMID 11733495, 18596912]
- MDM2 (E3 ubiquitin-protein ligase Mdm2) inhibits [this gene product] [BioGRID, SIGNOR; PMID 33617858, 26718225]
- NCOA4 (Nuclear receptor coactivator 4) activates [this gene product] [HPRD, SIGNOR, SPIKE; PMID 10347167, 16713569]
- NR1H2 (Oxysterols receptor LXR-beta) activates [this gene product] [SignaLink3; PMID 15722453, 23331499]
- NR1H3 (Oxysterols receptor LXR-alpha) activates [this gene product] [SignaLink3; PMID 15722453, 23331499]
- NR3C1 (Glucocorticoid receptor) activates [this gene product] [InnateDB, SignaLink3; PMID 15531761, 23331499]
- PRDM16 (Histone-lysine N-methyltransferase PRDM16) activates [this gene product] [REACH, SIGNOR, SPIKE; PMID 22405074, 18719582]
- THRB (Thyroid hormone receptor beta) activates [this gene product] [SignaLink3; PMID 16260719, 23331499]
- TNF (Tumor necrosis factor) inhibits [this gene product] [Sparser, Wang; PMID 22078880, 32413335]
- ASXL1 (Polycomb group protein ASXL1) inhibits [this gene product] [SIGNOR; PMID 21047783]
- ASXL2 (Putative Polycomb group protein ASXL2) activates [this gene product] [SIGNOR; PMID 21047783]
- BCR (Breakpoint cluster region protein) inhibits [this gene product] [SIGNOR, Sparser; PMID 19023129]
- CARM1 (Histone-arginine methyltransferase CARM1) activates [this gene product] [SPIKE; PMID 18188184]
- EGFR (Epidermal growth factor receptor) inhibits [this gene product] [PhosphoSite, SIGNOR, iPTMnet; PMID 26718225]
- EGR1 (Early growth response protein 1) activates [this gene product] [SPIKE; PMID 12011097]
- GATA2 (Endothelial transcription factor GATA-2) inhibits [this gene product] [SIGNOR; PMID 20510530]
- IFNG (Interferon gamma) inhibits [this gene product] [Sparser, Wang; PMID 32274896]
- MAP2K2 (Dual specificity mitogen-activated protein kinase kinase 2) activates [this gene product] [SIGNOR; PMID 18596912]
- MAPK7 (Mitogen-activated protein kinase 7) activates [this gene product] [SIGNOR; PMID 16835228]
- MAPK8 (Mitogen-activated protein kinase 8) inhibits [this gene product] [HPRD, HPRD-phos, PhosphoNetworks, PhosphoPoint, PhosphoSite, SIGNOR, iPTMnet, phosphoELM; PMID 9030579]
- MAPK9 (Mitogen-activated protein kinase 9) acts on [this gene product] [HuRI, Sparser; PMID 19243475]
- PPM1B (Protein phosphatase 1B) activates [this gene product] [SIGNOR; PMID 23320500]
- SIRT1 (NAD-dependent protein deacetylase sirtuin-1) inhibits [this gene product] [KEGG, SPIKE; PMID 15175761]
- TRIM23 (E3 ubiquitin-protein ligase TRIM23) activates [this gene product] [SIGNOR; PMID 25905670]
- TRIM27 (Zinc finger protein RFP) inhibits [this gene product] [SIGNOR; PMID 33385414]
- USP7 (Ubiquitin C-terminal hydrolase 7) activates [this gene product] [SignaLink3; PMID 24072712]
- WWTR1 (WW domain-containing transcription regulator protein 1) inhibits [this gene product] [SIGNOR; PMID 22153608]
- Signalling regulators without a cited paper, each acts on [this gene product]: CDK7 [REACH, iPTMnet]; CDK9 [HPRD, PhosphoSite, iPTMnet, phosphoELM]; SULT1A1, SULT1E1, SULT2A1 [CellChatDB, CellPhoneDB]
- Signalling regulators without a cited paper, each activates [this gene product]: CSF2, FXN, IL4, PNPLA2, RLN1, SERPINF1, TGFB1 [Wang]; MTOR [KEGG]
- Signalling regulators without a cited paper, each inhibits [this gene product]: KLF1, RCAN1, TNFRSF1A, TRIB3 [Wang]
- CEBPB (CCAAT/enhancer-binding protein beta) induces transcription of [this gene product] [ExTRI, KEGG, NTNU.Curated, ReMap, RegNetwork, SIGNOR, TRED, DoRothEA confidence B; PMID 10862621, 12524424, 15110775, 15158467, 16054042, 16431920, 17242167, 18694725, 20829347, 22473998, 22610404, 23934183, 7557387, 9950217]
- CEBPA (CCAAT/enhancer-binding protein alpha) induces transcription of [this gene product] [ARACNe-GTEx, ExTRI, NTNU.Curated, PAZAR, ReMap, RegNetwork, TFactS, TRED, DoRothEA confidence A; PMID 10862621, 15110775, 15158467, 15632071, 15664998, 16580992, 18619497, 19059241, 20725087, 22553076, 23071089, 9367890]
- CEBPD (CCAAT/enhancer-binding protein delta) induces transcription of [this gene product] [ExTRI, NTNU.Curated, SIGNOR, TRRUST, DoRothEA confidence D; PMID 10649448, 12215492, 12524424, 15284209, 18619497, 20444940, 20971808, 9367890]
- SREBF1 (Sterol regulatory element-binding protein 1) induces transcription of [this gene product] [ExTRI, GEREDB, NTNU.Curated, TRRUST, DoRothEA confidence D; PMID 10409739, 12488352, 18065496, 18620774, 19470430, 19811452]
- NR3C1 (Glucocorticoid receptor) induces transcription of [this gene product] [ExTRI, NTNU.Curated, SIGNOR; PMID 10649448, 11279134, 24811171, 27777311, 8754811]
- SMAD3 (SMAD family member 3) induces transcription of [this gene product] [ExTRI, GEREDB, NTNU.Curated; PMID 12457461, 12524424, 21836474, 21926264]
- SMAD4 (SMAD family member 4) induces transcription of [this gene product] [ExTRI, NTNU.Curated, TFactS; PMID 12524424, 16580992, 21836474, 21926264]
- BHLHE40 (Class E basic helix-loop-helix protein 40) represses transcription of [this gene product] [ExTRI, NTNU.Curated; PMID 11879638, 15975549, 22610404]
- E2F1 (Transcription factor E2F1) induces transcription of [this gene product] [ExTRI, GEREDB, NTNU.Curated, PAZAR, SIGNOR, TFactS, TRRUST, DoRothEA confidence A; PMID 12110166, 15711575, 20971808]
- E2F4 (Transcription factor E2F4) represses transcription of [this gene product] [ExTRI, GEREDB, NTNU.Curated, SIGNOR, TFactS, TRRUST, DoRothEA confidence A; PMID 12110166, 15711575, 15895078]
- EGR1 (Early growth response protein 1) represses transcription of [this gene product] [DoRothEA-A, ExTRI, HOCOMOCO, HTRI, HTRIdb, NTNU.Curated, PAZAR, RegNetwork, SIGNOR, TRED, TRRUST, DoRothEA confidence A; PMID 12011097, 22455954, 29212876]
- GATA2 (Endothelial transcription factor GATA-2) represses transcription of [this gene product] [DoRothEA-A, ExTRI, HTRI, HTRIdb, NTNU.Curated, PAZAR, SIGNOR, TFactS, TRRUST, DoRothEA confidence A; PMID 15896659, 18522800, 19772889]
- GATA3 (Trans-acting T-cell-specific transcription factor GATA-3) represses transcription of [this gene product] [DoRothEA-A, ExTRI, HTRI, HTRIdb, JASPAR, PAZAR, ReMap, SIGNOR, TFactS, DoRothEA confidence A; PMID 15632071, 15896659, 18522800]
- HNF4A (Hepatocyte nuclear factor 4-alpha) induces transcription of [this gene product] [ExTRI, NTNU.Curated, PAZAR, DoRothEA confidence D; PMID 19933841, 22190905, 24038081]
- NR0B2 (Nuclear receptor subfamily 0 group B member 2) induces transcription of [this gene product] [ExTRI, GEREDB, NTNU.Curated; PMID 11696534, 16803864, 24038081]
- SMAD1 (SMAD family member 1) induces transcription of [this gene product] [ExTRI, NTNU.Curated, SIGNOR, TFactS; PMID 12589053, 16580992, 23071089]
- STAT5B (Signal transducer and activator of transcription 5B) represses transcription of [this gene product] [ExTRI, GEREDB, NTNU.Curated, RegNetwork, TRED, DoRothEA confidence D; PMID 12588773, 15070854, 17148664]
- CEBPG (CCAAT/enhancer-binding protein gamma) induces transcription of [this gene product] [ExTRI, NTNU.Curated; PMID 10862621, 12524424]
- FOSB+JUN complex represses transcription of [this gene product] [ExTRI, NTNU.Curated; PMID 11124825, 24464219]
- FOSB+JUNB complex represses transcription of [this gene product] [ExTRI, NTNU.Curated; PMID 11124825, 24464219]
- FOSB+JUND complex represses transcription of [this gene product] [ExTRI, NTNU.Curated; PMID 11124825, 24464219]
- FOSL1+JUN complex represses transcription of [this gene product] [ExTRI, NTNU.Curated; PMID 11124825, 24464219]
- FOSL1+JUNB complex represses transcription of [this gene product] [ExTRI, NTNU.Curated; PMID 11124825, 24464219]
- FOSL1+JUND complex represses transcription of [this gene product] [ExTRI, NTNU.Curated; PMID 11124825, 24464219]
- FOSL2+JUN complex represses transcription of [this gene product] [ExTRI, NTNU.Curated; PMID 11124825, 24464219]
- FOSL2+JUNB complex represses transcription of [this gene product] [ExTRI, NTNU.Curated; PMID 11124825, 24464219]
- FOSL2+JUND complex represses transcription of [this gene product] [ExTRI, NTNU.Curated; PMID 11124825, 24464219]
- FOS+JUN complex represses transcription of [this gene product] [ExTRI, NTNU.Curated; PMID 11124825, 24464219]
- FOS+JUNB complex represses transcription of [this gene product] [ExTRI, NTNU.Curated; PMID 11124825, 24464219]
- FOS+JUND complex represses transcription of [this gene product] [ExTRI, NTNU.Curated; PMID 11124825, 24464219]
- FOXO1 (Forkhead box protein O1) represses transcription of [this gene product] [ExTRI, GEREDB, NTNU.Curated, SIGNOR, TFe, DoRothEA confidence A; PMID 16670091, 19289458]
- HES6 (Transcription cofactor HES-6) represses transcription of [this gene product] [ExTRI, NTNU.Curated; PMID 19933841, 24038081]
- JUN complex represses transcription of [this gene product] [ExTRI, NTNU.Curated; PMID 11124825, 24464219]
- JUNB complex represses transcription of [this gene product] [ExTRI, NTNU.Curated; PMID 11124825, 24464219]
- JUNB+JUND complex represses transcription of [this gene product] [ExTRI, NTNU.Curated; PMID 11124825, 24464219]
- JUND complex represses transcription of [this gene product] [ExTRI, NTNU.Curated; PMID 11124825, 24464219]
- JUN+JUNB complex represses transcription of [this gene product] [ExTRI, NTNU.Curated; PMID 11124825, 24464219]
- JUN+JUND complex represses transcription of [this gene product] [ExTRI, NTNU.Curated; PMID 11124825, 24464219]
- KLF2 (Krueppel-like factor 2) represses transcription of [this gene product] [ExTRI, NTNU.Curated, SIGNOR, TRRUST, DoRothEA confidence D; PMID 12426306, 20693579]
- KLF6 (Krueppel-like factor 6) represses transcription of [this gene product] [ExTRI, GEREDB, NTNU.Curated; PMID 19808645, 24385430]
- MAZ (Myc-associated zinc finger protein) induces transcription of [this gene product] [ExTRI, GEREDB, NTNU.Curated; PMID 17902047, 19061500]
- NCOR1 (Nuclear receptor corepressor 1) represses transcription of [this gene product] [SIGNOR, TRRUST; PMID 20462215, 22395773]
- NCOR2 (Nuclear receptor corepressor 2) represses transcription of [this gene product] [ExTRI, NTNU.Curated, SIGNOR; PMID 21846906, 22395773]
- NFKB1 complex represses transcription of [this gene product] [ExTRI, NTNU.Curated; PMID 12732648, 14646597]
- NFKB1+NFKB2 complex represses transcription of [this gene product] [ExTRI, NTNU.Curated; PMID 12732648, 14646597]
- NFKB1+REL complex represses transcription of [this gene product] [ExTRI, NTNU.Curated; PMID 12732648, 14646597]
- NFKB1+RELA complex represses transcription of [this gene product] [ExTRI, NTNU.Curated; PMID 12732648, 14646597]
- NFKB1+RELB complex represses transcription of [this gene product] [ExTRI, NTNU.Curated; PMID 12732648, 14646597]
- NFKB2 complex represses transcription of [this gene product] [ExTRI, NTNU.Curated; PMID 12732648, 14646597]
- NFKB2+REL complex represses transcription of [this gene product] [ExTRI, NTNU.Curated; PMID 12732648, 14646597]
- NFKB2+RELA complex represses transcription of [this gene product] [ExTRI, NTNU.Curated; PMID 12732648, 14646597]
- NFKB2+RELB complex represses transcription of [this gene product] [ExTRI, NTNU.Curated; PMID 12732648, 14646597]
- NR1I2 (Nuclear receptor subfamily 1 group I member 2) induces transcription of [this gene product] [NTNU.Curated; PMID 18072748, 18242221]
- REL complex represses transcription of [this gene product] [ExTRI, NTNU.Curated; PMID 12732648, 14646597]
- RELA complex represses transcription of [this gene product] [ExTRI, NTNU.Curated; PMID 12732648, 14646597]
- RELA+RELB complex represses transcription of [this gene product] [ExTRI, NTNU.Curated; PMID 12732648, 14646597]
- RELB complex represses transcription of [this gene product] [ExTRI, NTNU.Curated; PMID 12732648, 14646597]
- REL+RELA complex represses transcription of [this gene product] [ExTRI, NTNU.Curated; PMID 12732648, 14646597]
- REL+RELB complex represses transcription of [this gene product] [ExTRI, NTNU.Curated; PMID 12732648, 14646597]
- RORA (Nuclear receptor ROR-alpha) represses transcription of [this gene product] [ExTRI, FANTOM4, GEREDB, NTNU.Curated, DoRothEA confidence D; PMID 11554739, 19324970]
- SIRT1 (NAD-dependent protein deacetylase sirtuin-1) represses transcription of [this gene product] [SIGNOR, TRRUST; PMID 15850715, 21633182]
- SMAD2 (SMAD family member 2) induces transcription of [this gene product] [ExTRI, NTNU.Curated; PMID 21836474, 21926264]
- STAT1 (Signal transducer and activator of transcription 1-alpha/beta) represses transcription of [this gene product] [ExTRI, NTNU.Curated, PAZAR, DoRothEA confidence D; PMID 11554754, 15339920]
- CDX1 (Homeobox protein CDX-1) induces transcription of [this gene product] [ExTRI, NTNU.Curated, TFactS, TRRUST, DoRothEA confidence A; PMID 19059241]
- CREB1 (Cyclic AMP-responsive element-binding protein 1) induces transcription of [this gene product] [ExTRI, NTNU.Curated, RegNetwork, TRED, DoRothEA confidence D; PMID 22553076]
- CREBL2 (cAMP-responsive element-binding protein-like 2) induces transcription of [this gene product] [SIGNOR; PMID 21728997]
- CTNNB1 (Catenin beta-1) induces transcription of [this gene product] [TFactS; PMID 15665104]
- DDIT3 (DNA damage-inducible transcript 3 protein) represses transcription of [this gene product] [ExTRI, NTNU.Curated; PMID 20829347]
- DDIT3 (DDIT3 upstream open reading frame protein) represses transcription of [this gene product] [ExTRI, NTNU.Curated; PMID 20829347]
- DLX5 (Homeobox protein DLX-5) represses transcription of [this gene product] [ExTRI, NTNU.Curated; PMID 22553076]
- EBF1 (Transcription factor COE1) induces transcription of [this gene product] [TFactS; PMID 17060461]
- ESR1 (Estrogen receptor) represses transcription of [this gene product] [DoRothEA-A, PAZAR, RegNetwork, SIGNOR, TRED, DoRothEA confidence A; PMID 16144913]
- EWSR1 (RNA-binding protein EWS) induces transcription of [this gene product] [ExTRI, NTNU.Curated; PMID 18855877]
- FOSL2 (Fos-related antigen 2) represses transcription of [this gene product] [NTNU.Curated, ReMap, DoRothEA confidence D; PMID 24464219]
- FOXA1 (Hepatocyte nuclear factor 3-alpha) represses transcription of [this gene product] [NTNU.Curated, PAZAR, DoRothEA confidence D; PMID 21167261]
- FOXP3 (Forkhead box protein P3) regulates transcription of [this gene product] [HTRIdb; PMID 20554955]
- HES1 (Transcription factor HES-1) represses transcription of [this gene product] [SIGNOR; PMID 14614508]
- HIVEP2 (Transcription factor HIVEP2) induces transcription of [this gene product] [ExTRI, NTNU.Curated, TFactS; PMID 16580992]
- KDM2B (Lysine-specific demethylase 2B) represses transcription of [this gene product] [SIGNOR; PMID 25533466]
- KLF15 (Krueppel-like factor 15) induces transcription of [this gene product] [ExTRI, SIGNOR; PMID 15664998]
- KLF5 (Krueppel-like factor 5) induces transcription of [this gene product] [ExTRI, NTNU.Curated, SIGNOR; PMID 16054042]
- KLF9 (Krueppel-like factor 9) induces transcription of [this gene product] [ExTRI, NTNU.Curated; PMID 20725087]
- MECOM (Histone-lysine N-methyltransferase MECOM) induces transcription of [this gene product] [ExTRI, NTNU.Curated; PMID 22473998]
- NOTCH1 (Neurogenic locus notch homolog protein 1) induces transcription of [this gene product] [SIGNOR; PMID 12107827]
- NR4A3 (Nuclear receptor subfamily 4 group A member 3) inhibits (majority of sources) or activates [this gene product] [ExTRI, GEREDB, NTNU.Curated, TRRUST, DoRothEA confidence D; PMID 18855877]
- RB1 (Retinoblastoma-associated protein) induces transcription of [this gene product] [TRRUST; PMID 20971808]
- RELA (Transcription factor p65) represses transcription of [this gene product] [ExTRI, NTNU.Curated; PMID 12732648]
- SMAD5 (SMAD family member 5) induces transcription of [this gene product] [NTNU.Curated; PMID 23071089]
- SMAD6 (SMAD family member 6) induces transcription of [this gene product] [ExTRI, NTNU.Curated; PMID 23071089]
- SMARCA1 (SWI/SNF-related matrix-associated actin-dependent regulator of chromatin subfamily A member 1) induces transcription of [this gene product] [ExTRI, NTNU.Curated; PMID 15143161]
- SNAI1 (Zinc finger protein SNAI1) induces transcription of [this gene product] [ExTRI, NTNU.Curated; PMID 23689589]
- SNAI2 (Zinc finger protein SNAI2) represses transcription of [this gene product] [ExTRI, NTNU.Curated; PMID 17905753]
- SOX6 (Transcription factor SOX-6) induces transcription of [this gene product] [SIGNOR; PMID 26893351]
- SP1 (Transcription factor Sp1) induces transcription of [this gene product] [ExTRI, NTNU.Curated; PMID 22455954]
- SREBF2 (Sterol regulatory element-binding protein 2) induces transcription of [this gene product] [ExTRI, GEREDB, NTNU.Curated, TRRUST, DoRothEA confidence D; PMID 10409739]
- STAT6 (Signal transducer and activator of transcription 6) induces transcription of [this gene product] [SIGNOR; PMID 20508200]
- TBX20 (T-box transcription factor TBX20) induces transcription of [this gene product] [ExTRI, NTNU.Curated; PMID 24247152]
- TCF7 (Transcription factor 7) induces transcription of [this gene product] [TFactS; PMID 15665104]
- UHRF1 (E3 ubiquitin-protein ligase UHRF1) represses transcription of [this gene product] [TRRUST; PMID 22286757]
- Transcription factors without a cited paper, each regulates transcription of [this gene product]: FOS [KEGG, PAZAR, ReMap, DoRothEA confidence B]
- hsa-miR-130a targets the mRNA of [this gene product] [miRTarBase; PMID 21135128, 26398698, 26436920, 26692941, 33658824]
- hsa-miR-27b targets the mRNA of [this gene product] [miRTarBase, miRecords; PMID 19800867, 22120719, 20164187]
- hsa-miR-130b-3p targets the mRNA of [this gene product] [miRTarBase; PMID 21135128, 27746169]
- hsa-miR-27a targets the mRNA of [this gene product] [miRTarBase; PMID 34831427, 37667246]
- hsa-miR-20;hsa-miR-20a targets the mRNA of [this gene product] [miRTarBase; PMID 21743293]
- hsa-miR-20b-5p targets the mRNA of [this gene product] [miRTarBase; PMID 21042576]
- Small molecules without a cited paper, each acts on [this gene product]: 126941 [CancerDrugsDB]
- SRA1 acts on [this gene product] [LncRNADisease; PMID 21152033]
- Phosphorylation at Tyr74 by EGFR [PhosphoSite]
- Phosphorylation at Tyr78 by ABL1 [PhosphoSite, REACH, SIGNOR, Sparser; PMID 25368164, 26385316, 30323259]
- Phosphorylation at Ser84 by MAPK1 [HPRD, KEA; PMID 9030579]; MAPK8 [HPRD, KEA; PMID 9030579]
- Phosphorylation at Tyr102 by ABL1 [PhosphoSite, SIGNOR; PMID 25368164]; EGFR [SIGNOR; PMID 26718225]
- Phosphorylation at Ser112 by MAPK1 [HPRD, KEA, PhosphoNetworks, PhosphoSite, SIGNOR, Sparser, phosphoELM; PMID 9030579, 17570479, 11733495, 19243475]; MAPK8 [HPRD, KEA, PhosphoNetworks, PhosphoSite, SIGNOR, phosphoELM; PMID 9030579]; BCR [SIGNOR, Sparser; PMID 19023129]; MAPK3 [SIGNOR; PMID 11733495]; CDK9 [HPRD, PhosphoSite, phosphoELM]
- Phosphorylation at Ser273 by CDK5 [PhosphoSite, REACH, SIGNOR, Sparser; PMID 20651683, 22028710, 22078880, 22244751, 22284354, 22405074, 22584573, 22802908, 22863012, 23102228, 23371897, 24454336, 24692390, 25143786, 25154720, 25409143, 25827822, 26046436, 26183621, 26706782, 27974179, 28128331, 28243251, 28342850, 28540446, 28701880, 28811832, 29160030, 29311579, 29541908, 30012954, 30027469, 30123887, 30745182, 31578185, 31581474, 31910742, 32024237, 32054125, 32683515, 32973516, 33329381, 33716977, 34107382]
- Binding partners, no direction known: CEP350 [SPIKE; PMID 15615782]; CREBBP [BioGRID, HINT, Lit-BM-17, SPIKE; PMID 10622252, 10848596, 15556564, 10339548, 15056000, 17312272, 17704298, 22070604, 36469765, 16713569]; DNTTIP2 [HPRD, SPIKE; PMID 1504714, 15047147]; EDF1 [HPRD, Lit-BM-17, SPIKE; PMID 12040021, 16189514]; EP300 [HINT, Lit-BM-17, SPIKE; PMID 10075656, 10944516, 11500849, 12040021, 12479814, 14701856, 17468099, 11287611, 22787115, 17145710]; FABP1 [HPRD, SPIKE; PMID 11226238, 16189514]; FAM120B [SPIKE; PMID 17595322]; FAT1 [KEGG]; GADD45G [HPRD, SPIKE; PMID 10872826, 16713569]; GAS6 [KEGG]; GRIP1 [HINT, Lit-BM-17; PMID 11027271, 17704298]; HDAC4 [HINT, SPIKE; PMID 12943985, 21605119]; HMGA1 [BioGRID, HINT, HPRD, Lit-BM-17; PMID 22207709, 10428834, 10428835, 18310298]; KCTD13 [BioGRID, Lit-BM-17; PMID 16239304]; MED1 [BioGRID, Cui2007, HINT, HPRD, LMPID, Lit-BM-17, SPIKE, Wang; PMID 33713599, 10037764, 10935544, 10944516, 11027271, 11500849, 15026545, 16554032, 17011503, 17468099, 17704298, 22070604, 30651555, 32075969, 36469765, 12037571, 15604093, 9325263, 12556447, 17145710]; MED24 [HPRD, SPIKE; PMID 9653119, 16189514]; MERTK [KEGG]; MFGE8 [KEGG]; NCOA1 [BioGRID, HINT, HPRD, Lit-BM-17, MPPI, SPIKE; PMID 17449869, 30813326, 9744270, 10339548, 10347167, 10731636, 10882139, 11027271, 11500849, 11698662, 15026545, 15888456, 16373399, 16737814, 16919947, 17011503, 17312272, 17513608, 17704298, 18604218, 19116277, 19326383, 19349176, 19464171, 20219371, 20717101, 21798739, 21986665, 22070604, 22225641, 22357520, 22584573, 22727448, 23178929, 23265881, 23975195, 26183621, 28342850, 29311579, 30594432, 30595551, 31371757, 31581474, 35563117, 37627519, 9121466, 10848596, 9041124, 17468099, 16713569]; NCOA3 [HINT, HPRD, Lit-BM-17, SPIKE; PMID 10944516, 11027271, 11500849, 15888456, 15604093, 9238002]; NCOA6 [HINT, HPRD, Lit-BM-17, SPIKE; PMID 10788465, 19047629, 15604093, 24368734]; NFE2L2 [HPRD, SPIKE; PMID 10930400, 16189514]; NR0B1 [BioGRID, HINT, HPRD, Lit-BM-17; PMID 22843091, 18381063, 15604093]; NR0B2 [HPRD, SPIKE; PMID 11696534, 16189514]; NRIP1 [HINT, HPRD, Lit-BM-17, SPIKE; PMID 11500849, 9626662, 16189514]; PIN1 [ELM, LMPID; PMID 19996102]; [this gene product] [DIP, HINT, HPRD, Lit-BM-17, NetPath; PMID 17937915, 10339548, 11587644, 11831892, 12672231, 15974597, 16366601, 16451087, 16640330, 17034149, 17403688, 17462987, 17533125, 17940191, 18263587, 18394907, 18604218, 18977231, 19053776, 19101554, 19116277, 19172745, 19301897, 19622862, 19775169, 19783444, 20717101, 21128600, 21557540, 21561829, 21622942, 22070604, 22081932, 22185225, 22341573, 22391103, 22509006, 22584573, 22649490, 23171045, 23286787, 23490155, 24796862, 25004973, 25641779, 25785518, 26025876, 26068133, 26185032, 26445566, 26579553, 27283034, 27337155, 27708429, 28485590, 28499821, 28720829, 29097031, 29203903, 29446942, 29449830, 30199253, 30409975, 30575522, 30651555, 30676741, 30818268, 30906767, 31371757, 31611383, 31623970, 31991094, 32054125, 32075969, 32239932, 33142057, 33713599, 33919837, 33946041, 34471047, 35301139, 35450368, 36179791, 36270630, 36469765, 36542958, 36841188, 36994595, 37146157, 37189440, 37385602, 38649351, 9744270, 25609649, 17952062]; PPARGC1A [BioGRID, Cui2007, HINT, HPRD, LMPID, Lit-BM-17, SPIKE, Wang; PMID 18469005, 18674809, 19631645, 10558993, 12502716, 12522104, 14636573, 15026545, 17011503, 17513608, 17704298, 19596656, 19846556, 21720019, 22039047, 22070604, 22225641, 30220602, 30241907, 30351933, 30651555, 30891140, 31623970, 36841188, 17468099, 17785586, 9529258]; RB1 [HINT, SPIKE; PMID 12479814, 20971808]; RELA [BioGRID, HINT, Lit-BM-17; PMID 23684777, 30398029, 14587029, 17312272, 23250430, 18556801]
- Binding partners, no direction known: SMARCA4 [InnateDB, SPIKE; PMID 14701856]; SMARCD3 [HPRD, InnateDB, Lit-BM-17, SPIKE; PMID 14701856, 17145710]; TRAF2 [Cui2007, Wang]; ZNHIT3 [HINT, Lit-BM-17; PMID 11500849, 19596656]

Intercellular roles and location: intracellular, receptor, transmembrane
SIGNOR pathways: Adipogenesis; Circadian clock; Leptin Signaling; Macrophage polarization; Prostate Cancer; Thyroid cancer
NetPath pathways: Gastrin; Ghrelin; Wnt
SignaLink pathways: Nuclear hormone receptor; Receptor tyrosine kinase

Target: PPARG
Identifier: P37231
Protein name: Peroxisome proliferator-activated receptor gamma